Organism: Shouchella clausii (strain KSM-K16) (Alkalihalobacillus clausii)

Sub-pathway: L-isoleucine from 2-oxobutanoate
Step 2 of 4: Ketol-acid reductoisomerase (NADP(+)), gene ilvC (ABC2643), UniProt Q5WEN2, EC 1.1.1.86
  (2R)-2,3-dihydroxy-3-methylbutanoate + NADP(+) = (2S)-2-acetolactate + NADPH + H(+) [RHEA:22068]
  (2R,3R)-2,3-dihydroxy-3-methylpentanoate + NADP(+) = (S)-2-ethyl-2-hydroxy-3-oxobutanoate + NADPH + H(+) [RHEA:13493]
  Cofactors: Mg(2+)
  Function: Involved in the biosynthesis of branched-chain amino acids (BCAA). Catalyzes an alkyl-migration followed by a ketol-acid reduction of (S)-2-acetolactate (S2AL) to yield (R)-2,3-dihydroxy-isovalerate. In the isomerase reaction, S2AL is rearranged via a Mg-dependent methyl migration to produce 3-hydroxy-3-methyl-2-ketobutyrate (HMKB). In the reductase reaction, this 2-ketoacid undergoes a metal-dependent reduction by NADPH to yield (R)-2,3-dihydroxy-isovalerate.
  Evidence for the pathway: by sequence model
Step 3 of 4: Dihydroxy-acid dehydratase, gene ilvD (ABC2646), UniProt Q5WEM9, EC 4.2.1.9
  (2R)-2,3-dihydroxy-3-methylbutanoate => 3-methyl-2-oxobutanoate + H2O [RHEA:24809]
  (2R,3R)-2,3-dihydroxy-3-methylpentanoate => (S)-3-methyl-2-oxopentanoate + H2O [RHEA:27694]
  Cofactors: [2Fe-2S] cluster, Mg(2+)
  Function: Functions in the biosynthesis of branched-chain amino acids. Catalyzes the dehydration of (2R,3R)-2,3-dihydroxy-3-methylpentanoate (2,3-dihydroxy-3-methylvalerate) into 2-oxo-3-methylpentanoate (2-oxo-3-methylvalerate) and of (2R)-2,3-dihydroxy-3-methylbutanoate (2,3-dihydroxyisovalerate) into 2-oxo-3-methylbutanoate (2-oxoisovalerate), the penultimate precursor to L-isoleucine and L-valine, respectively.
  Evidence for the pathway: by sequence model

Pathway: L-isoleucine biosynthesis (amino-acid biosynthesis) in Shouchella clausii (strain KSM-K16) (Alkalihalobacillus clausii).
